Organism: Mus musculus
Source: miRTarBase
Content: experimentally tested microRNA to target interactions; genes are those of the organism named

Weak evidence from HITS-CLIP聽, PMID 24038734 (3):
- Gnl3l (guanine nucleotide binding protein nucleolar 3 like)
- Txlna (taxilin alpha)
- Cd99 (CD99 antigen)

microRNA: hsa-miR-6880-5p
